Organism: Homo sapiens

Steps, following the curated links (steps without a link are placed after those that make their inputs):

(1) Interleukin-2 receptor alpha binds interleukin-2
Inputs: IL2 [extracellular region] + IL2RA [plasma membrane]
Outputs: IL2:IL2RA [plasma membrane]
The interleukin-2 receptor is a heterotrimer composed of interleukin-2 receptor alpha (IL2RA), beta (IL2RB) and gamma (IL2RG) subunits. Individually, IL2RA and IL2RB have low affinity for interleukin-2 (IL2); IL2RG has very low affinity. The IL2RA chain has a short cytoplasmic domain and consequently does not transmit an intracellular signal, but it binds IL-2 with high affinity and is required in vivo for detection of physiological IL-2 levels (Kd for IL-2RB/G = 10-9 M versus 10-11 M for IL-2RA/B/G, Takeshita et al. 1992). The crystal structure of the trimeric complex bound to IL2 suggests that the initiating event is the binding of IL2 to IL2R alpha (Wang et al. 2005). This captures IL2 at the cell surface and allows the recruitment of the beta and gamma subunits, which then participate in signal transduction.
IL-2R alpha chains are expressed at much greater levels than the other receptor chains, usually 10-1000-fold higher compared with IL-2R beta or gamma (~1,000 sites/cell), which are usually expressed in equal numbers (Smith & Cantrell 1985). Recent single cell analysis methods have found that as the density of IL-2R alpha chains varies 1,000-fold from 100 to 100,000 sites/cell, the equilibrium dissociation constant of IL-2 binding varies to the same extent, from 100 pM to 100 fM, with the consequence that as the density of IL-2R alpha chains increases there is a marked improvement in IL-2 binding efficiency and thus signaling (Feinerman O et al. 2010). IL-2 binding to IL-2Ralpha is rapid on and rapid off.
Where:
  IL2:IL2RA = complex of IL2, IL2RA
Evidence (PubMed): 1631559, 16477002, 21119631, 2983318, 1526987, 15178252, 16293754
Next: step 5

(2) JAK3 binds JAK3 inhibitors
Inputs: JAK3 inhibitors + JAK3
Outputs: JAK3:JAK3 inhibitors
Location: cytosol
Janus Kinase 3 (JAK3) binds and is inhibited by several small molecule drugs (Clark et al. 2014, Changelian et al. 2003, Flanagan et al. 2010, Dhillon 2017, Chi et al. 2020). The Janus kinases (JAKs) are a family of intracellular tyrosine kinases that play an essential role in the signaling of numerous cytokines that have been implicated in the pathogenesis of inflammatory diseases. Drugs that inhibit these kinases such as baricitinib, tofacitinib, ruxolitinib and tofacitinib are thus plausible candidates for treatment of severe host inflammatory reactions to viral infection (Peterson et al. 2020, Richardson et al. 2020).
Where:
  JAK3 inhibitors = any of LY3009104, ACP-196, INC424, CP-690550, ibrutinib
  LY3009104 = baricitinib [Guide to Pharmacology:7792]
  ACP-196 = acalabrutinib [Guide to Pharmacology:8912]
  INC424 = ruxolitinib [Guide to Pharmacology:5688]
  CP-690550 = tofacitinib [Guide to Pharmacology:5677]
  ibrutinib = ibrutinib [Guide to Pharmacology:6912]
  JAK3:JAK3 inhibitors = complex of JAK3 inhibitors, JAK3
Evidence (PubMed): 24417533, 14593182, 21105711, 29139090, 32278797, 31918398, 32032529

(3) IL2RG binds JAK3
Inputs: JAK3 [cytosol] + IL2RG [plasma membrane]
Outputs: IL2RG:JAK3 [plasma membrane]
Negative regulators: JAK3:JAK3 inhibitors [cytosol]
Cytokine receptor common gamma subunit (IL2RG, IL-2 receptor gamma chain, Gc) associates with Tyrosine-protein kinase JAK3 (JAK3). The carboxyl-terminal region of IL2RG is important for this association (Miyazaki et al. 1994, Zhu et al. 1998, Russel et al. 2004, Chen et al.1997, Nelson et al.1994) as well as the FERM domain in JAK3 (Zhou et al. 2001).
Where:
  IL2RG:JAK3 = complex of JAK3, IL2RG
Evidence (PubMed): 7973658, 9192665, 7973659, 11741532, 9553136, 7514277
Next: step 6
Leads on, in another pathway, to: IL21:IL21R:JAK1 binds IL2RG:JAK3; IL9 binds IL9R:JAK1 and IL2RG:JAK3; IL7:IL7R:JAK1 binds IL2RG:JAK3; IL15 binds IL2RB:JAK1 and IL2RG:JAK3; IL4:IL4R:JAK2 binds IL2RG:JAK3; IL15:IL15RA binds IL2RB:JAK1 and IL2RG:JAK3

(4) IL2RB binds JAK1
Inputs: IL2RB [plasma membrane] + JAK1 [cytosol]
Outputs: IL2RB:JAK1 [plasma membrane]
Janus Kinase 1 (JAK1) constitutively associates with IL-2R beta.
Where:
  IL2RB:JAK1 = complex of IL2RB, JAK1
Evidence (PubMed): 7973658, 7973659, 9553136, 7514277
Next: step 5
Leads on, in another pathway, to: IL15 binds IL2RB:JAK1 and IL2RG:JAK3; IL15:IL15RA binds IL2RB:JAK1 and IL2RG:JAK3

(5) Interleukin-2 receptor alpha:IL2 binds Interleukin-2 receptor beta
Inputs: IL2:IL2RA + IL2RB:JAK1
Outputs: IL2:IL2RA:IL2RB:JAK1
Location: plasma membrane
The crystal structure of the assembled IL2:IL2 receptor complex and experiments using isothermal titration calorimetry suggest that the complex of IL2 with IL2R alpha is likely to preferentially associate with IL2R bet (Rickert et al. 2004, Stauber et al. 2006). Binding of IL-2/IL-2R alpha to IL-2R beta significantly slows the dissociation of IL-2. However, the trimeric complex of IL-2:IL-2R alpha:IL-2R beta is incapable of signaling without participation of the gamma chain.
Where:
  IL2:IL2RA:IL2RB:JAK1 = complex of IL2:IL2RA, IL2RB:JAK1
Evidence (PubMed): 16477002, 15178252
Next: step 6

(6) Interleukin-2: IL2 receptor alpha:beta binds IL2 receptor gamma subunit
Inputs: IL2RG:JAK3 + IL2:IL2RA:IL2RB:JAK1
Outputs: IL2:IL2R trimer:JAK1:JAK3
Location: plasma membrane
Recruitment of the IL-2R gamma chain forms a very stable quaternary complex, capable of signaling. The IL-2 gamma chain further retards IL-2 dissociation so that the rate of IL-2 dissociation from the complex is three times slower than the rate of internalization of the complex (t1/2 55= 45 min vs. 15 min). Therefore, the complex continues to signal as long as it remains on the cell surface.
Where:
  IL2:IL2R trimer:JAK1:JAK3 = complex of IL2RG:JAK3, IL2:IL2RA:IL2RB:JAK1
Evidence (PubMed): 16477002, 15178252, 16293754
Next: step 7

(7) Within the IL-2R complex JAK3 phosphorylates JAK1
Inputs: IL2:IL2R trimer:JAK1:JAK3 [plasma membrane] + ATP [cytosol]
Outputs: ADP [cytosol] + IL2:IL2R trimer:p-JAK1:JAK3 [plasma membrane]
Enzyme or catalyst: IL2:IL2R trimer:JAK1:JAK3 [plasma membrane], protein tyrosine kinase activity (active unit: JAK3) (EC 2.7.10.2)
Receptor activation involves JAK1 and JAK3 as T-cells from mice lacking either kinase are unable to respond to cytokines that utilize the Common gamma chain (Rodig et al. 1998, Park et al. 1995). Naturally occurring JAK3 mutations prevent binding to the Interleukin-2 receptor, leading to severe immunodeficiency due to a lack of signaling (Macchi et al. 1995, Russell et al. 1995). Mechanistic models of receptor activation suggest that assembly of the quaternary receptor and the consequent proximity of JAK1 and JAK3, bound to the cytoplasmic domains of the beta and gamma chains, is the trigger for JAK activation (Ellery et al. 2000). JAK3 is thought to activate JAK1, as JAK3 does not require tyrosine phosphorylation to activate its kinase activity (Liu et al. 1997), and JAK3 has been demonstrated to phosphorylate JAK1 in response to IL-2 (Kawahara et al. 1995). JAK3 also becomes phosphorylated in response to IL-2 (Johnston et al. 1994), either by JAK1 trans-activation or by an indirect mechanism. The activated JAKs then phosphorylate critical tyrosine residues within IL2RB.
Where:
  IL2:IL2R trimer:p-JAK1:JAK3 = complex of IL2RG:JAK3, IL2RA:IL2RB:p-JAK1:IL2
  IL2RA:IL2RB:p-JAK1:IL2 = complex of IL2, IL2RA:IL2RB:p-JAK1
  IL2RA:IL2RB:p-JAK1 = complex of IL2RB:p-JAK1, IL2RA
  IL2RB:p-JAK1 = complex of p-JAK1 {O4'-phospho-L-tyrosine}, IL2RB
Evidence (PubMed): 10889465, 11750878, 7568005, 7481768, 7659163, 9382798, 8022485, 9590172, 8777722, 10825200
Next: step 16, step 8

(8) JAK1 phosphorylates Y338, Y392 and Y510 of IL2RB
Inputs: IL2:IL2R trimer:p-JAK1:JAK3 [plasma membrane] + 3 ATP [cytosol]
Outputs: IL2:IL2R trimer p-(Y338,392,510) beta subunit:p-JAK1:JAK3 [plasma membrane] + 3 ADP [cytosol]
Enzyme or catalyst: IL2:IL2R trimer:p-JAK1:JAK3 [plasma membrane], protein tyrosine kinase activity (active unit: JAK1) (EC 2.7.10.2)
Following stimulation by IL2, the IL2R beta chain become phosphorylated on multiple tyrosine residues. These phosphotyrosine residues recruit position-specific signaling or adaptor proteins, leading to the activation of downstream signaling pathways. Although multiple kinases are involved in the phosphorylation of IL-2R beta, JAK1-dependent phosphorylation of tyrosines 338, 392 and 510 is known to be involved in STAT protein binding (Gaffen et al. 1996). Phospho-tyrosine 338 has also been shown to participate in recruitment and subsequent phosphorylation of the adaptor Shc (Friedmann et al. 1996). N.B. Numbering in the literature is based on the mature peptide, with the 26 residue signal peptide removed. Positions given in this reaction refer to the canonical Uniprot sequence, e.g. 338 is equivalent to 364 of the canonical sequence P14784.
Where:
  IL2:IL2R trimer p-(Y338,392,510) beta subunit:p-JAK1:JAK3 = complex of IL2RG:JAK3, p-JAK1 {O4'-phospho-L-tyrosine}, p-Y364,Y418,Y536-IL2RB, IL2, IL2RA
  p-Y364,Y418,Y536-IL2RB: with O4'-phospho-L-tyrosine at 364, O4'-phospho-L-tyrosine at 418, O4'-phospho-L-tyrosine at 536
Evidence (PubMed): 8700888, 9793823, 11356007
Next: step 14, step 9

(9) Phosphorylation of IL2RB Y338, Y392 or Y510 enables STAT recruitment
Inputs: IL2:IL2R trimer p-(Y338,392,510) beta subunit:p-JAK1:JAK3 [plasma membrane] + STAT5A,STAT5B [cytosol]
Outputs: IL2:IL2R trimer p-(Y338,392,510) beta subunit:p-JAK1:JAK3:STAT5 [plasma membrane]
Mutation analysis has shown that Y338, Y392 and Y510 are involved in IL-2-induced STAT protein binding. Phospho-tyrosines 338, 392 and 510 can each promote STAT5 activation (Gaffen et al. 1996), though Y510 appears to be the primary site for STAT5 binding (Gesbert et al. 1998). STAT3 may also be recruited to phospho-tyrosines on IL2RB and studies have shown defective IL-2 responses in STAT3-/- T cells, thereby supporting a functional role for STAT3 downstream of IL-2 signaling (Akaishi et al. 1998).
Where:
  STAT5A,STAT5B = any of STAT5A, STAT5B
  IL2:IL2R trimer p-(Y338,392,510) beta subunit:p-JAK1:JAK3:STAT5 = complex of IL2:IL2R trimer p-(Y338,392,510) beta subunit:p-JAK1:JAK3, STAT5A,STAT5B
Evidence (PubMed): 8700888, 8631883, 9793823, 7568001, 8702919, 9846704
Next: step 10

(10) Recruited STAT5 is phosphorylated
Inputs: IL2:IL2R trimer p-(Y338,392,510) beta subunit:p-JAK1:JAK3:STAT5 [plasma membrane] + ATP [cytosol]
Outputs: IL2:IL2R trimer p-(Y338,Y392, Y510) beta subunit:p-JAK1:JAK3:p-STAT5 [plasma membrane] + ADP [cytosol]
Enzyme or catalyst: IL2:IL2R trimer p-(Y338,392,510) beta subunit:p-JAK1:JAK3:STAT5 [plasma membrane], protein tyrosine kinase activity (EC 2.7.10.2)
STAT5 alpha and beta are recruited to the receptor complex and phosphorylated. JAK3 is believed to be responsible for the tyrosine phosphorylation of STAT5 in response to IL-2; it is not clear whether JAK1 is also involved (Lin & Leonard, 2000). Tyr-694 of STAT5a and Tyr-699 of STAT5b are required for IL-2 induced STAT5 activation (Lin et al. 1996). STAT5a and STAT5b are also known to be serine phosphorylated in lymphocytes activated by IL-2 but the funtion of this is unclear (Xue et al. 2002).
Where:
  IL2:IL2R trimer p-(Y338,Y392, Y510) beta subunit:p-JAK1:JAK3:p-STAT5 = complex of IL2:IL2R trimer p-(Y338,392,510) beta subunit:p-JAK1:JAK3, p-STAT5A, p-STAT5B
  p-STAT5A, p-STAT5B = any of p-Y694-STAT5A, p-Y699-STAT5B
  p-Y694-STAT5A: with O4'-phospho-L-tyrosine at 694
  p-Y699-STAT5B: with O4'-phospho-L-tyrosine at 699
Evidence (PubMed): 8631883, 7568001, 12407017, 10851055
Next: step 11

(11) Phosphorylated STAT5 is released
Inputs: IL2:IL2R trimer p-(Y338,Y392, Y510) beta subunit:p-JAK1:JAK3:p-STAT5 [plasma membrane]
Outputs: IL2:IL2R trimer p-(Y338,392,510) beta subunit:p-JAK1:JAK3 [plasma membrane] + p-STAT5A, p-STAT5B [cytosol]
Deletion mutants have demonstrated that STAT dimerization can occur independently of the binding of 2 STAT molecules by a dimeric receptor. Although this does not exclude the possibility that STATs may dimerize while still associated with the receptor complex, dimerization is believe to occur following the release of phosphorylated monomers (e.g. Turkson & Jove 2000).
Evidence (PubMed): 11426647, 9030599
Next: step 12

(12) p-STAT5 dimerizes
Inputs: 2 p-STAT5A, p-STAT5B
Outputs: 2x(p-STAT5A,p-STAT5B)
Location: cytosol
Phosphorylated STAT5A and STAT5B form homodimers and heterodimers in the cytosol (Gaffen et al. 1996, Rosenthal et al. 1997, also inferred from mouse homologs). Phosphorylation of a critical tyrosine residue in the SH domain (Y694 in STAT5A and Y699 in STAT5B) and intramolecular interactions between hydrophobic residues in the SH domain are required for dimerization (inferred from mouse homologs).
Where:
  2x(p-STAT5A,p-STAT5B) = complex of 2 p-STAT5A, p-STAT5B
Evidence (PubMed): 9398404, 8702919
Follows, from another pathway: p-STAT5 dissociates from the receptor complex; p-STAT5A, p-STAT5B dissociate from IL7:p-Y449-IL7R:JAK1:IL2RG:p-JAK3:p-STAT5A,p-STAT5B; p-STAT5 dissociates from EPO:phospho-EPOR:phospho-JAK2:LYN:IRS2
Next: step 13

(13) STAT5 dimers translocate to the nucleus
Inputs: 2x(p-STAT5A,p-STAT5B) [cytosol]
Outputs: p-STAT5 dimer [nucleoplasm]
Interleukin-7 (IL7)-activated Signal transducer and activator of transcription 5A or 5B (typically referred to as STAT5) is recruited rapidly to the promoters of IL7-regulated genes (Ye et al. 2001, Stanton & Brodeur 2005).
Where:
  p-STAT5 dimer = complex of 2 p-STAT5
  p-STAT5 = any of p-Y694-STAT5A, p-Y699-STAT5B
Evidence (PubMed): 11728342, 15749844
Leads on, in another pathway, to: Phosphorylated STAT5 dimer binds the IL4R gene; p-STAT5 dimers bind the BRWD1 gene promoter; p-STAT5 binds CISH, SOCS1 and SOCS2 gene; STAT5-dependent PIM1 gene expression downstream of FLT3 ITD and fusion mutants

(14) Phosphorylation of IL2RB Y338 enables SHC recruitment
Inputs: IL2:IL2R trimer p-(Y338,392,510) beta subunit:p-JAK1:JAK3 [plasma membrane] + SHC1(1-583) [cytosol]
Outputs: IL2:IL2R trimer p-(Y338,392,510)-beta subunit:p-JAK1:JAK3:SHC [plasma membrane]
Phosphorylation of IL2RB Y338 creates a binding site for the accessory protein SHC, which then becomes tyrosine phosphorylated and recruits the Grb2/Sos and Grb2:Gab2 complexes.
Where:
  IL2:IL2R trimer p-(Y338,392,510)-beta subunit:p-JAK1:JAK3:SHC = complex of IL2:IL2R trimer p-(Y338,392,510) beta subunit:p-JAK1:JAK3, SHC1(1-583)
Evidence (PubMed): 8700888, 8643566, 7499411
Next: step 15

(15) SHC1 bound to IL2 receptor is phosphorylated
Inputs: ATP [cytosol] + IL2:IL2R trimer p-(Y338,392,510)-beta subunit:p-JAK1:JAK3:SHC [plasma membrane]
Outputs: ADP [cytosol] + IL2:IL2R trimer p-(Y338,392,510)-beta subunit:p-JAK1:JAK3:p-SHC [plasma membrane]
Enzyme or catalyst: SHC kinases in IL2 signaling [cytosol], protein tyrosine kinase activity (EC 2.7.10.2)
Following IL2 stimulation of IL2R, Shc is known to be tyrosine phosphorylated (Zhu et al. 1994). The identity of the kinase is uncertain (Gesbert et al. 1998); JAK1 may be responsible but this has not been demonstrated, another candidate is Lck.
Following IL-3 treatment, Shc becomes tyrosyl phoshorylated at 3 sites, Y427 (Salcini et al. 1994), Y349 and Y350 (Gotoh et al. 1996). Y427 mediates the subsequent association with Grb2 (Salcini et al. 1994).
Numbering here refers to Uniprot P29353 where the p66 isoform has been selected as the canonical form. Literature references used here refer to the p52 isoform which lacks the first 110 residues, so Y427 is referred to as Y317 in Salcini et al. 1994, Y349 and Y350 as Y239 and Y240 in Gotoh et al. 1996.
Where:
  IL2:IL2R trimer p-(Y338,392,510)-beta subunit:p-JAK1:JAK3:p-SHC = complex of IL2:IL2R trimer p-(Y338,392,510) beta subunit:p-JAK1:JAK3, p-Y-SHC1
  p-Y-SHC1: with O4'-phospho-L-tyrosine
  SHC kinases in IL2 signaling = any of p-JAK1 {O4'-phospho-L-tyrosine}, LCK
Evidence (PubMed): 8294403, 9793823, 2000405, 8119884
Leads on, in another pathway, to: Phosphorylated SHC recruits GRB2:SOS1; Phosphorylated SHC1 recruits SHIP; Phosphorylated SHC1 recruits GRB2:GAB2

(16) SYK binds IL2RB
Inputs: IL2:IL2R trimer:p-JAK1:JAK3 [plasma membrane] + SYK [cytosol]
Outputs: IL2:IL2R trimer:p-JAK1:JAK3:SYK [plasma membrane]
Syk binds to the serine-rich (aa 267 to 322) S region of IL2RB and becomes activated upon IL-2 stimulation (Minami et al. 1995).
Syk is shown here binding with the IL2:IL2RB trimer:p-JAK1:JAK3 complex but it may become associated at an earlier stage of receptor activation.
Where:
  IL2:IL2R trimer:p-JAK1:JAK3:SYK = complex of SYK, IL2:IL2R trimer:p-JAK1:JAK3
Evidence (PubMed): 7600304
Next: step 17

(17) SYK is a substrate for JAK1
Inputs: IL2:IL2R trimer:p-JAK1:JAK3:SYK [plasma membrane] + ATP [cytosol]
Outputs: ADP [cytosol] + IL2:IL2R trimer:p-JAK1:JAK3:p-SYK [plasma membrane]
Enzyme or catalyst: IL2:IL2R trimer:p-JAK1:JAK3:SYK [plasma membrane], protein tyrosine kinase activity (active unit: p-JAK1 {O4'-phospho-L-tyrosine}) (EC 2.7.10.2)
Studies have shown that coexpression of Syk with catalytically active Jak1 results in Syk phosphorylation whereas coexpression of Syk with catalytically active Jak3 does not, suggesting that IL-2 driven phosphorylation of Syk is driven by Jak1 (Zhou et al. 2000).
Where:
  IL2:IL2R trimer:p-JAK1:JAK3:p-SYK = complex of IL2:IL2R trimer:p-JAK1:JAK3, p-Y-SYK
  p-Y-SYK: with O4'-phospho-L-tyrosine
Evidence (PubMed): 10825200

(18) PTK2B binds JAK3
Inputs: JAK3 + PTK2B
Outputs: JAK3:PYK2
Location: cytosol
The proline-rich tyrosine kinase 2 (PYK2) is a nonreceptor protein tyrosine kinase that is structurally related to FAK and thought to be important for leukocyte activation (Ostergaard & Lysechko 2005).
Coimmunoprecipitation experiments have demonstrated a physical association of Jak3 and Pyk2. A dominant interfering mutant of Pyk2 inhibited IL-2-induced cell proliferation without affecting Stat5 activation. Collectively, these results suggest that Pyk2 is a component of the Jak-mediated IL-2 signaling pathway, but a role has not been firmly established.
Where:
  JAK3:PYK2 = complex of JAK3, PTK2B
Evidence (PubMed): 15888917, 9512511
Next: step 19

(19) PTK2B is phosphorylated
Inputs: JAK3:PYK2
Outputs: JAK3:p-PYK2
Location: cytosol
The proline rich tyrosine kinase 2 (PYK2) is a nonreceptor protein tyrosine kinase that is structurally related to FAK and thought to be important for leukocyte activation (Ostergaard & Lysechko, 2005). PYK2 tyrosine phosphorlation is known to occur downstream of IL-2 stimulation in human peripheral T lymphocytes. This phosphorylation can be prevented by blocking IL-2 mediated JAK activity. Although the function of Pyk2 within the IL-2 signaling pathways remains uncertain, a dominant negative mutant of Pyk2 inhibited IL-2-induced cell proliferation without affecting Stat5 activation which suggests that Pyk2 does indeed influence IL-2 driven immune cell responses.
Where:
  JAK3:p-PYK2 = complex of p-Y-PTK2B, JAK3
  p-Y-PTK2B: with O4'-phospho-L-tyrosine
Evidence (PubMed): 19207108, 15888917, 9512511

Participating genes (12): IL2, IL2RA, IL2RB, IL2RG, JAK1, JAK3, LCK, PTK2B, SHC1, STAT5A, STAT5B, SYK

Name of the pathway: Interleukin-2 signaling
Reactome R-HSA-9020558; GO: interleukin-2-mediated signaling pathway (GO:0038110)

Parent pathway: Interleukin-2 family signaling

Interleukin-2 (IL-2) is a cytokine that is produced by T cells in response to antigen stimulation. Originally, IL-2 was discovered because of its potent growth factor activity on activated T cells in vitro and was therefore named 'T cell growth factor' (TCGF). However, the generation of IL-2- and IL-2 receptor-deficient mice revealed that IL-2 also plays a regulatory role in the immune system by suppressing autoimmune responses. Two main mechanisms have been identified that explain this suppressive function: (1) IL-2 sensitizes activated T cells for activation-induced cell death (AICD) and (2) IL-2 is critical for the survival and function of regulatory T cells (Tregs), which possess potent immunosuppressive properties.
IL-2 signaling occurs when IL-2 binds to the heterotrimeric high-affinity IL-2 receptor (IL-2R), which consists of alpha, beta and gamma chains. The IL-2R was identified in 1981 via radiolabeled ligand binding (Robb et al. 1981). The IL-2R alpha chain was identified in 1982 (Leonard et al.), the beta chain in 1986/7 (Sharon et al. 1986, Teshigawara et al. 1987) and the IL-2R gamma chain in 1992 (Takeshita et al.). The high affinity of IL-2 binding to the IL-2R is created by a very rapid association rate to the IL-2R alpha chain, combined with a much slower dissociation rate contributed by the combination of the IL-2R beta and gamma chains (Wang & Smith 1987). After antigen stimulation, T cells upregulate the high-affinity IL-2R alpha chain; IL-2R alpha captures IL-2 and this complex then associates with the constitutively expressed IL-2R beta and gamma chains. The IL-2R gamma chain is shared by several other members of the cytokine receptor superfamily including IL-4, IL-7, IL-9, IL-15 and IL-21 receptors, and consequently is often referred to as the Common gamma chain (Gamma-c).
The tyrosine kinases Jak1 and Jak3, which are constitutively associated with IL-2R beta and Gamma-c respectively, are activated resulting in phosphorylation of three critical tyrosine residues in the IL-2R beta cytoplasmic tail. These phosphorylated residues enable recruitment of the adaptor molecule Shc, activating the MAPK and PI3K pathways, and the transcription factor STAT5. After phosphorylation, STAT5 forms dimers that translocate to the nucleus and initiate gene expression. While STAT5 activation is critical for IL-2 function in most cell types, the contribution of the PI3K/Akt pathway differs between distinct T cell subsets. In Tregs for example, PI3K/Akt is not involved in IL-2 signaling and this may explain some of the different functional outcomes of IL-2 signaling in Tregs vs. effector T cells.
Evidence (PubMed): 3095922, 1545122, 17936914, 3098894, 18062768, 6975347, 12525482, 3116143, 6815536